SLAMF7
Organism: Homo sapiens
Protein name: SLAM family member 7

Receptors in cell-cell communication lists:
1. SLAMF7 (SLAM family member 7): listed by ConnectomeDB2025, NicheNet v2, connectomeDB2020; plasma membrane; secreted ligand; PMID 31358854, 15368295